# GguR regulon

Organism: Burkholderia sp. 383
Source: RegPrecise 3
Regulator type: Transcription factor
Size: 14 genes in 9 operons
Method: comparative genomics reconstruction; positions are relative to the first gene's start codon

Regulated operons:
Operon exuT-agl-omp
  Site: CAGTCGTCAGATAACAT at -196 (score 5)
  exuT (Bcep18194_B1871): Hexuronate transporter, MFS family
  agl (Bcep18194_B1872): Alpha-glucosidase (EC 3.2.1.20)
  omp (Bcep18194_B1873): Outer membrane porin protein 32 precursor
Operon kgsD
  Site: ACGTCGTCGTATGACGT at -239 (score 5)
  kgsD (Bcep18194_B0328): Alpha-ketoglutaric semialdehyde dehydrogenase (EC 1.2.1.26)
Operon gguR
  Site: CAGTCGTCGGATGACTT at -107 (score 5.2)
  gguR (Bcep18194_A4276): Predicted D-glucarate or D-galactorate utilization regulator, GntR family
Operon garD
  Sites: ATGTCATCGTACAACGA at -154 (score 4.8); ATGTCGTATGATGACTA at -48 (score 4.9)
  garD (Bcep18194_B0333): D-galactarate dehydratase (EC 4.2.1.42)
Operon uxuP-uxuQ-uxuM
  Site: CAGTCATCCTATGACAA at -347 (score 4.8)
  uxuP (Bcep18194_C7436): Predicted glucuronate /galacturonate TRAP-type transporter, periplasmic component
  uxuQ (Bcep18194_C7435): Predicted glucuronate /galacturonate TRAP-type transporter, small permease component
  uxuM (Bcep18194_C7434): Predicted glucuronate /galacturonate TRAP-type transporter, large permease component
Operon gudP
  Site: ACGTCATACGACGACGT at -25 (score 5)
  gudP (Bcep18194_B0327): D-glucarate permease
Operon gudD
  Site: AAGTCATCCGACGACTG at -268 (score 5.2)
  gudD (Bcep18194_A4275): Glucarate dehydratase (EC 4.2.1.40)
Operon kdgD
  Sites: TAGTCATCATACGACAT at -198 (score 4.9); TCGTTGTACGATGACAT at -92 (score 4.8)
  kdgD (Bcep18194_B0332): 5-dehydro-4-deoxyglucarate dehydratase (EC 4.2.1.41)
Operon gguT-uxuF
  Site: ATGTCATACGACGACAT at -89 (score 5.3)
  gguT (Bcep18194_A5498): Predicted hexarate transporter
  uxuF (Bcep18194_A5499): Predicted uronate lactonase, PF10282 family

Biological process: Glucarate utilization; Galactarate utilization
Regulator family: GntR/Others
Regulator locus tag: Bcep18194_A4276
Regulog: GguR - Burkholderia
